GPR17 (G protein-coupled receptor 17)
Signalling relations curated in SPIKE. Organism: Homo sapiens.

- Member of: Rhodopsin-delta (family)
- Interacts with: GNA13 (IP) [PMID 16189514]